# N6-acetyl-beta-lysine transaminase
EC 2.6.1.65
Class: Transferases > Transferring nitrogenous groups > Transaminases
Systematic name: 6-acetamido-3-aminohexanoate:2-oxoglutarate aminotransferase
Also called: epsilon-acetyl-beta-lysine aminotransferase

## Reaction
  6-acetamido-3-aminohexanoate + 2-oxoglutarate = 6-acetamido-3-oxohexanoate + L-glutamate

## Reactions in KEGG
  N6-Acetyl-L-lysine + 2-Oxoglutarate <=> 6-Acetamido-2-oxohexanoate + L-Glutamate (R04029)
  6-Acetamido-3-aminohexanoate + 2-Oxoglutarate <=> 6-Acetamido-3-oxohexanoate + L-Glutamate (R04028)

## Substrates
  6-acetamido-3-aminohexanoate; 2-oxoglutarate

## Products
  6-acetamido-3-oxohexanoate; L-glutamate

## Pathways
  Lysine degradation (map00310)
  Metabolic pathways (map01100)

## Comment
  A pyridoxal-phosphate protein.

## History
  EC 2.6.1.65 created 1984

## References
  Bozler G et al. Metabolism of L-beta-lysine in a Pseudomonas: conversion of 6-N-acetyl-L-beta-lysine to 3-keto-6-acetamidohexanoate and of 4-aminobutyrate to succinic semialdehyde by different transaminases. Arch Biochem Biophys 197:226-35 (1979) PMID:44448
